Thermodynamics of the reactions of lactoylglutathione lyase (EC 4.4.1.5), NIST TECRDB

(R)-S-lactoylglutathione(aq) = glutathione (reduced)(aq) + methylglyoxal(aq)
  Sellin S.; Mannervik B.; J. Biol. Chem.; 258 8872 (1983). Method: spectrophotometry. Buffer: sodium phosphate (0.1 mol dm-3).
  - K' 9E-05, T 303.15 K, pH 7, rating C